A drug

Properties
Formula: C17H19FN4S
Exact mass: 330.1314
Mol weight: 330.43

Efficacy
Antipsychotic, Neuroleptic

Name of this drug: Flumezapine (USAN)
KEGG drug D02659

Cross-references
CAS: 61325-80-2
PubChem: 17396828
ChEBI: 177815
LigandBox: D02659
NIKKAJI: J32.874J
